Reaction: Periplasmic lipopolysaccharide group O:60 with a short O antigen polysaccharide + undecaprenyl diphosphate = Periplasmic O antigen group O:60 polysaccharide with a short chain length (15 repeat units) + Core oligosaccharide lipid A
Not balanced or not checked.
Compounds:
- Periplasmic lipopolysaccharide group O:60 with a short O antigen polysaccharide (MNXM1092179; biggM:LPS60_ST)
- undecaprenyl diphosphate (MNXM1364680; chebi:53042), C55H92O7P2, charge 0, SMILES CC(C)=CCCC(C)=CCCC(C)=CCCC(C)=CCCC(C)=CCCC(C)=CCCC(C)=CCCC(C)=CCCC(C)=CCCC(C)=CCCC(C)=CCOP(=O)(O)OP(=O)(O)O
- Periplasmic O antigen group O:60 polysaccharide with a short chain length (15 repeat units) (MNXM1092387; biggM:OA60_ST)
- Core oligosaccharide lipid A (MNXM47647; biggM:colipa), C176H307N2O100P4, charge -7, SMILES CCCCCCCCCCCCCC(=O)OC(CCCCCCCCCCC)CC(=O)OC1C(NC(=O)CC(CCCCCCCCCCC)OC(=O)CCCCCCCCCCC)C(OCC2OC(OP(=O)([O-])O)C(NC(=O)CC(O)CCCCCCCCCCC)C(OC(=O)CC(O)CCCCCCCCCCC)C2O)OC(COC2(C(=O)[O-])CC(OC3(C(=O)[O-])CC(OC4(C(=O)[O-])CC(O)C(O)C(C(O)CO)O4)C(OC4OC(C)C(O)C(O)C4O)C(C(O)CO)O3)C(OC3OC(C(O)CO)C(OP(=O)([O-])O)C(OC4OC(C(O)COC5OC(C(O)CO)C(O)C(O)C5O)C(OP(=O)([O-])O)C(OC5OC(COC6OC(CO)C(O)C(O)C6O)C(O)C(OC6OC(CO)C(O)C(O)C6OC6OC(COC7OC(C(O)CO)C(O)C(O)C7O)C(O)C(O)C6O)C5O)C4O)C3O)C(C(O)CO)O2)C1OP(=O)([O-])O

The same reaction in each source database:
- BiGG: H+ + Undecaprenyl diphosphate + Periplasmic lipopolysaccharide group O:60 with a short O antigen polysaccharide = Core oligosaccharide lipid A + Periplasmic O antigen group O:60 polysaccharide with a short chain length (15 repeat units)

Names: Short O-antigen polysaccharide consisting of 15 repeat units group O:60 to lipopolysaccharide ligase

Source identifiers: BiGG OA60LST
MetaNetX MNXR160064
